Src: innate immunity interactions
Curated in InnateDB. Organism: Mus musculus.

- Adrb3 physically associates with Src (physical association). coimmunoprecipitation, fibroblast, embryonic fibroblast cell line, PMID 11013230